NNK/NNN to Jak-STAT signaling pathway
KEGG network element N01341, Homo sapiens
Type: Env factor

## Definition
(NNK,NNN) -> CHRNA7 -> JAK2 -> STAT3 => IKBKE

## Steps
1. (NNK,NNN) ((4-(N-Nitrosomethylamino)-1-(3-pyridyl)-1-butanone, N'-Nitrosonornicotine)) activates CHRNA7.
2. CHRNA7 activates JAK2.
3. JAK2 activates STAT3.
4. STAT3 induces expression of IKBKE.

## Perturbants
- C16453 (NNK)  4-(N-Nitrosomethylamino)-1-(3-pyridyl)-1-butanone
- C16452 (NNN)  N'-Nitrosonornicotine

## Genes
- CHRNA7; cholinergic receptor nicotinic alpha 7 subunit (GeneID 1139)
- JAK2; Janus kinase 2 (GeneID 3717)
- STAT3; signal transducer and activator of transcription 3 (GeneID 6774)
- IKBKE; inhibitor of nuclear factor kappa B kinase subunit epsilon (GeneID 9641)

## Network maps
- JAK-STAT signaling (cancer) (nt06219)

## Pathways
- Chemical carcinogenesis - receptor activation (hsa05207)

## Diseases
- Non-small cell lung cancer (H00014)

## References
- Grando SA. Connections of nicotine to cancer. Nat Rev Cancer 14:419-29 (2014) doi:10.1038/nrc3725
- Schaal C and Chellappan SP. Nicotine-mediated cell proliferation and tumor progression in smoking-related cancers. Mol Cancer Res 12:14-23 (2014) doi:10.1158/1541-7786.MCR-13-0541
- Guo J et al. IKBKE is induced by STAT3 and tobacco carcinogen and determines chemosensitivity in non-small cell lung cancer. Oncogene 32:151-9 (2013) doi:10.1038/onc.2012.39
